A compound

Properties
* Formula: C17H17N
* Exact mass: 235.1361
* Mol weight: 235.32

Classification
* Phytochemical compounds > Alkaloids > Alkaloids derived from tyrosine > Isoquinoline alkaloids

This compound is (S)-Tetrahydroprotoberberine.
KEGG compound C05204
Also called: (S)-7,8,13,14-Tetrahydroprotoberberine; (-)-Berbine

Cross-references
* CAS: 131-10-2
* PubChem: 7609
* ChEBI: 50400
* J-GLOBAL: J356.631E
